RHEA:32595: monoterpene epsilon-lactone hydrolase

Enzyme classification: EC 3.1.1.83, monoterpene epsilon-lactone hydrolase
Equation: 7-isopropyl-4-methyloxepan-2-one + H2O = 6-hydroxy-3,7-dimethyloctanoate + H(+)
Left side:
- 7-isopropyl-4-methyloxepan-2-one: CHEBI:50243; formula C10H18O2, charge 0; SMILES CC1CCC(C(C)C)OC(=O)C1
- H2O [water]: CHEBI:15377; formula H2O, charge 0; SMILES O
Right side:
- 6-hydroxy-3,7-dimethyloctanoate: CHEBI:64223; formula C10H19O3, charge -1; SMILES CC(CCC(O)C(C)C)CC(=O)[O-]
- H(+) [hydron]: CHEBI:15378; formula H, charge 1; SMILES [H+]
Reaction SMILES (left to right): CC1CCC(C(C)C)OC(=O)C1.[H]O[H]>>CC(CCC(O)C(C)C)CC(=O)[O-].[H+]
Status: approved, chemically balanced.
Cross-references: MetaCyc RXN-9984
General form of 1 reaction(s):
- (4R,7S)-7-isopropyl-4-methyloxepan-2-one + H2O = (3R,6S)-6-hydroxy-3,7-dimethyloctanoate + H(+) (RHEA:32591)

Enzymes curated in Swiss-Prot (1 proteins, 1 organisms):
- Rhodococcus erythropolis (Arthrobacter picolinophilus): mlhB, Monoterpene epsilon-lactone hydrolase (Q9EX73; experimental; PMID:11157238)

Literature: PMID:11157238
